Reaction: a cis,cis-delta17,35-C54:2-[acp] (MNXM11035) + H(+) (MNXM1) + a malonyl-[acp] (MNXM731939) = a cis,cis-delta19,37-3-oxo-C56:2-[acp] (MNXM11040) + CO2 (MNXM13) + a soluble [acyl-carrier protein] (MNXM740695)
Mass and charge balanced.

The same reaction in each source database:
- MetaCyc: a cis,cis-delta17,35-C54:2-[acp] + a malonyl-[acp] + H+ => a cis,cis-delta19,37-3-oxo-C56:2-[acp] + a soluble [acyl-carrier protein] + CO2

Names: cis,cis-delta19,37-3-oxo-C56:2-[acyl-carrier protein] synthase; meromycolic acid 3-oxoacyl-(acyl carrier protein) synthase II
EC numbers: 2.3.1.294 (meromycolic acid 3-oxoacyl-(acyl carrier protein) synthase II)
Source identifiers: MetaCyc RXN1G-374
MetaNetX MNXR123557
